PRKAR2A
Organism: Homo sapiens
Modification: phosphorylation
Protein name: cAMP-dependent protein kinase type II-alpha regulatory subunit

Substrates and sites (the sources may list a subunit or partner of the modifying enzyme):
PRKAR2A: Ser99 [HPRD, KEA, PhosphoSite, SIGNOR, phosphoELM; PMID 18452278, 18669648, 19664995, 20068231, 20166139, 20230923, 6293815]